Drug: Cephacetrile sodium (USAN)
KEGG drug D01262
Also called: Cefacetrile sodium (JAN); Celtol (TN)

[Properties]
Formula: C13H12N3O6S. Na
Exact mass: 361.0345
Mol weight: 361.31

[Efficacy]
Antibacterial, Cell wall biosynthesis inhibitor

[Targets]
penicillin binding protein

[Pathways of the targets]
Peptidoglycan biosynthesis (ko00550)

[Interactions]
Drug interaction

[Class]
Antibacterial
DG01710  beta-Lactam antibiotic
DG01714  Cephalosporin skeleton group
DG01488  Cephem
DG01774  First-generation cephalosporin

[Classification]
Anatomical Therapeutic Chemical (ATC) classification > J ANTIINFECTIVES FOR SYSTEMIC USE > J01 ANTIBACTERIALS FOR SYSTEMIC USE > J01D OTHER BETA-LACTAM ANTIBACTERIALS > J01DB First-generation cephalosporins > J01DB10 Cefacetrile
Drug groups > Antibacterial > DG01710  beta-Lactam antibiotic > DG01714  Cephalosporin skeleton group > DG01488  Cephem > DG00554  Cefacetrile
Drug groups > Antibacterial > DG01774  First-generation cephalosporin > DG00554  Cefacetrile
Antimicrobials > Antibacterials > Cell wall biosynthesis inhibitor, beta-lactam > First-generation cephalosporin

[Comment]
Same as: C12691
ATC code: J01DB10
Chemical structure group: DG00554

[Cross-references]
CAS: 23239-41-0
PubChem: 7848325
ChEBI: 31364
LigandBox: D01262
J-GLOBAL: J15.821F
